Curated chemical-gene interactions, Comparative Toxicogenomics Database (part 8 of 12)
Organism: Homo sapiens

- [the compound results in increased abundance of Air Pollutants] which results in decreased expression of MATR3 mRNA (PMID 38245732)
- [the compound results in increased abundance of Air Pollutants] which results in decreased expression of MBNL2 mRNA (PMID 38245732)
- [the compound results in increased abundance of Air Pollutants] which results in increased expression of MBOAT7 mRNA (PMID 38245732)
- [the compound results in increased abundance of Air Pollutants] which results in decreased expression of MCAM mRNA (PMID 38245732)
- [the compound results in increased abundance of Air Pollutants] which results in increased expression of MCAT mRNA (PMID 38245732)
- [the compound results in increased abundance of Air Pollutants] which results in increased expression of MCM2 mRNA (PMID 38245732)
- [[Coal results in increased abundance of the compound] which results in increased abundance of Air Pollutants] which results in decreased expression of MCM4 mRNA (PMID 26468118)
- [the compound results in increased abundance of Air Pollutants] which results in increased expression of MCM5 mRNA (PMID 38245732)
- [the compound results in increased abundance of Air Pollutants] which results in decreased expression of MCTS1 mRNA (PMID 38245732)
- [the compound results in increased abundance of Air Pollutants] which results in decreased expression of MDFI mRNA (PMID 38245732)
- [the compound results in increased abundance of Air Pollutants] which results in increased expression of MDH1B mRNA (PMID 38245732)
- [the compound results in increased abundance of Air Pollutants] which results in increased expression of MDM1 mRNA (PMID 38245732)
- [the compound results in increased abundance of Air Pollutants] which results in increased expression of ME1 mRNA (PMID 38245732)
- [the compound results in increased abundance of Air Pollutants] which results in increased expression of ME3 mRNA (PMID 38245732)
- [[Coal results in increased abundance of the compound] which results in increased abundance of Air Pollutants] which results in decreased expression of MECOM mRNA (PMID 26468118)
- [the compound results in increased abundance of Air Pollutants] which results in increased expression of MED25 mRNA (PMID 38245732)
- [the compound results in increased abundance of Air Pollutants] which results in decreased expression of MEGF9 mRNA (PMID 38245732)
- [the compound results in increased abundance of Air Pollutants] which results in decreased expression of MELTF mRNA (PMID 38245732)
- [the compound results in increased abundance of Air Pollutants] which results in decreased expression of MET mRNA (PMID 38245732)
- [the compound results in increased abundance of Air Pollutants] which results in increased expression of METTL27 mRNA (PMID 38245732)
- [the compound results in increased abundance of Air Pollutants] which results in decreased expression of METTL5 mRNA (PMID 38245732)
- [the compound results in increased abundance of Air Pollutants] which results in decreased expression of METTL9 mRNA (PMID 38245732)
- [the compound results in increased abundance of Air Pollutants] which results in decreased expression of MEX3D mRNA (PMID 38245732)
- [the compound results in increased abundance of Air Pollutants] which results in decreased expression of MFN1 mRNA (PMID 38245732)
- [the compound results in increased abundance of Air Pollutants] which results in increased expression of MFSD2A mRNA (PMID 38245732)
- [[Coal results in increased abundance of the compound] which results in increased abundance of Air Pollutants] which results in decreased expression of MFSD8 mRNA (PMID 26468118)
- [the compound results in increased abundance of Air Pollutants] which results in decreased expression of MGST1 mRNA (PMID 38245732)
- [the compound results in increased abundance of Air Pollutants] which results in decreased expression of MIA mRNA (PMID 38245732)
- [the compound results in increased abundance of Air Pollutants] which results in decreased expression of MICAL1 mRNA (PMID 38245732)
- [the compound results in increased abundance of Air Pollutants] which results in decreased expression of MIGA1 mRNA (PMID 38245732)
- [the compound results in increased abundance of Air Pollutants] which results in increased expression of MIPEP mRNA (PMID 38245732)
- [[Coal results in increased abundance of the compound] which results in increased abundance of Air Pollutants] which results in increased expression of MIR100 mRNA (PMID 26468118)
- [[Coal results in increased abundance of the compound] which results in increased abundance of Air Pollutants] which results in increased expression of MIR152 mRNA (PMID 26468118)
- [the compound results in increased abundance of Air Pollutants] which results in increased expression of MIR210HG mRNA (PMID 38245732)
- 3-deazaneplanocin inhibits the reaction [the compound analog results in decreased expression of MIR218-1 mRNA] (PMID 25526925)
- [the compound results in increased abundance of Air Pollutants] which results in increased expression of MIR34BHG mRNA (PMID 38245732)
- MIR423 affects the susceptibility to the compound (PMID 24205249)
- [the compound results in increased abundance of Air Pollutants] which results in increased expression of MKX mRNA (PMID 38245732)
- [the compound results in increased abundance of Air Pollutants] which results in increased expression of MLF1 mRNA (PMID 38245732)
- [[Coal results in increased abundance of the compound] which results in increased abundance of Air Pollutants] which results in decreased expression of MLLT11 mRNA (PMID 26468118)
- [the compound results in increased abundance of Air Pollutants] which results in decreased expression of MLLT3 mRNA (PMID 38245732)
- [[Coal results in increased abundance of the compound] which results in increased abundance of Air Pollutants] which results in decreased expression of MMGT1 mRNA (PMID 26468118)
- [the compound results in increased abundance of Air Pollutants] which results in decreased expression of MMP10 mRNA (PMID 38245732)
- [the compound results in increased abundance of Air Pollutants] which results in decreased expression of MMP13 mRNA (PMID 38245732)
- [the compound results in increased abundance of Air Pollutants] which results in decreased expression of MMP7 mRNA (PMID 38245732)
- [the compound results in increased abundance of Air Pollutants] which results in decreased expression of MMP9 mRNA (PMID 38245732)
- [the compound results in increased abundance of Air Pollutants] which results in decreased expression of MNAT1 mRNA (PMID 38245732)
- [the compound results in increased abundance of Air Pollutants] which results in increased expression of MNS1 mRNA (PMID 38245732)
- [the compound results in increased abundance of Air Pollutants] which results in increased expression of MOK mRNA (PMID 38245732)
- [the compound results in increased abundance of Air Pollutants] which results in decreased expression of MORC2-AS1 mRNA (PMID 38245732)
- [[Coal results in increased abundance of the compound] which results in increased abundance of Air Pollutants] which results in decreased expression of MORN2 mRNA (PMID 26468118)
- [the compound results in increased abundance of Air Pollutants] which results in increased expression of MORN2 mRNA (PMID 38245732)
- [the compound results in increased abundance of Air Pollutants] which results in increased expression of MORN3 mRNA (PMID 38245732)
- [the compound results in increased abundance of Air Pollutants] which results in increased expression of MORN5 mRNA (PMID 38245732)
- [the compound results in increased abundance of Air Pollutants] which results in decreased expression of MPHOSPH6 mRNA (PMID 38245732)
- [the compound results in increased abundance of Air Pollutants] which results in decreased expression of MPP7 mRNA (PMID 38245732)
- [[Coal results in increased abundance of the compound] which results in increased abundance of Air Pollutants] which results in increased expression of MPST mRNA (PMID 26468118)
- [[Coal results in increased abundance of the compound] which results in increased abundance of Air Pollutants] which results in increased expression of MPV17L mRNA (PMID 26468118)
- [the compound results in increased abundance of Air Pollutants] which results in increased expression of MR1 mRNA (PMID 38245732)
- [the compound results in increased abundance of Air Pollutants] which results in increased expression of MRLN mRNA (PMID 38245732)
- [the compound results in increased abundance of Air Pollutants] which results in decreased expression of MRPL2 mRNA (PMID 38245732)
- [the compound results in increased abundance of Air Pollutants] which results in increased expression of MRPL38 mRNA (PMID 38245732)
- [[Coal results in increased abundance of the compound] which results in increased abundance of Air Pollutants] which results in decreased expression of MRPL44 mRNA (PMID 26468118)
- [[Coal results in increased abundance of the compound] which results in increased abundance of Air Pollutants] which results in increased expression of MRPL54 mRNA (PMID 26468118)
- [the compound results in increased abundance of Air Pollutants] which results in decreased expression of MRPS18C mRNA (PMID 38245732)
- [the compound results in increased abundance of Air Pollutants] which results in increased expression of MRPS9 mRNA (PMID 38245732)
- [the compound results in increased abundance of Air Pollutants] which results in increased expression of MS4A8 mRNA (PMID 38245732)
- [[Coal results in increased abundance of the compound] which results in increased abundance of Air Pollutants] which results in decreased expression of MSANTD4 mRNA (PMID 26468118)
- [[Coal results in increased abundance of the compound] which results in increased abundance of Air Pollutants] which results in increased expression of MSH4 mRNA (PMID 26468118)
- [the compound results in increased abundance of Air Pollutants] which results in increased expression of MSLN mRNA (PMID 38245732)
- [the compound results in increased abundance of Air Pollutants] which results in decreased expression of MSMB mRNA (PMID 38245732)
- Decitabine inhibits the reaction [the compound results in decreased expression of MSR1 mRNA] (PMID 21095227)
- [the compound results in increased abundance of Air Pollutants] which results in increased expression of MT1X mRNA (PMID 38245732)
- [the compound results in increased abundance of Air Pollutants] which results in increased expression of MTA1 mRNA (PMID 38245732)
- [the compound results in increased abundance of Air Pollutants] which results in increased expression of MTCL3 mRNA (PMID 38245732)
- [the compound results in increased abundance of Air Pollutants] which results in decreased expression of MTLN mRNA (PMID 38245732)
- Decitabine inhibits the reaction [the compound results in decreased expression of MTMR1 mRNA] (PMID 21095227)
- [the compound results in increased abundance of Air Pollutants] which results in decreased expression of MTMR10 mRNA (PMID 38245732)
- [the compound results in increased abundance of Air Pollutants] which results in decreased expression of MTMR14 mRNA (PMID 38245732)
- [[Coal results in increased abundance of the compound] which results in increased abundance of Air Pollutants] which results in decreased expression of MTMR9 mRNA (PMID 26468118)
- [the compound results in increased abundance of Air Pollutants] which results in increased expression of MTMR9 mRNA (PMID 38245732)
- [the compound results in increased abundance of Air Pollutants] which results in decreased expression of MTOR mRNA (PMID 38245732)
- Decitabine inhibits the reaction [the compound results in decreased expression of MTSS1 mRNA] (PMID 21095227)
- Decitabine inhibits the reaction [the compound results in decreased expression of MUC1 mRNA] (PMID 21095227)
- [the compound results in increased abundance of Air Pollutants] which affects the expression of MUC1 mRNA (PMID 38245732)
- [the compound results in increased abundance of Air Pollutants] which results in increased expression of MUC1 mRNA (PMID 38245732)
- [the compound results in increased abundance of Air Pollutants] which results in increased expression of MUC12 mRNA (PMID 38245732)
- [the compound results in increased abundance of Air Pollutants] which results in increased expression of MUC12-AS1 mRNA (PMID 38245732)
- Decitabine inhibits the reaction [the compound results in decreased expression of MUC13 mRNA] (PMID 21095227)
- [the compound results in increased abundance of Air Pollutants] which results in increased expression of MUC16 mRNA (PMID 38245732)
- 2-(4-nitrophenyl)-4-(4-fluorophenyl)-5-(4-pyridinyl)-1H-imidazole inhibits the reaction [[the compound results in increased abundance of Particulate Matter] which results in increased expression of MUC5AC mRNA] (PMID 31944254)
- A 967079 inhibits the reaction [[the compound results in increased abundance of Particulate Matter] which results in increased expression of MUC5AC mRNA] (PMID 31944254)
- Afatinib inhibits the reaction [[the compound results in increased abundance of Particulate Matter] which results in increased expression of MUC5AC mRNA] (PMID 31944254)
- AZD 8931 inhibits the reaction [[the compound results in increased abundance of Particulate Matter] which results in increased expression of MUC5AC mRNA] (PMID 31944254)
- pyrazolanthrone promotes the reaction [[the compound results in increased abundance of Particulate Matter] which results in increased expression of MUC5AC mRNA] (PMID 31944254)
- RTKI cpd inhibits the reaction [[the compound results in increased abundance of Particulate Matter] which results in increased expression of MUC5AC mRNA] (PMID 31944254)
- SLC26A9 affects the reaction [the compound results in increased expression of MUC5AC mRNA] (PMID 35072516)
- [the compound results in increased abundance of Air Pollutants] which results in increased expression of MUC5AC mRNA (PMID 38245732)
- [the compound results in increased abundance of Particulate Matter] which results in increased expression of and results in increased secretion of MUC5AC protein (PMID 31944254)
- [the compound results in increased abundance of Particulate Matter] which results in increased expression of MUC5AC mRNA (PMID 31944254)
- [TP53 gene polymorphism results in increased susceptibility to [the compound results in increased abundance of Oxalates]] which results in increased expression of MUC5AC mRNA (PMID 35072516)
- [TP53 protein polymorphism results in increased susceptibility to the compound] which results in increased expression of MUC5AC mRNA (PMID 35072516)
- TWS 119 inhibits the reaction [[the compound results in increased abundance of Particulate Matter] which results in increased expression of MUC5AC mRNA] (PMID 31944254)
- [the compound results in increased abundance of Air Pollutants] which results in increased expression of MUC5B mRNA (PMID 38245732)
- [the compound results in increased abundance of Air Pollutants] which results in increased expression of MVK mRNA (PMID 38245732)
- [the compound results in increased abundance of Air Pollutants] which results in decreased expression of MX1 mRNA (PMID 38245732)
- [the compound results in increased abundance of Air Pollutants] which results in decreased expression of MXD1 mRNA (PMID 38245732)
- [the compound results in increased abundance of Air Pollutants] which results in increased expression of MYCBP mRNA (PMID 38245732)
- Decitabine inhibits the reaction [the compound results in decreased expression of MYEF2 mRNA] (PMID 21095227)
- [the compound results in increased abundance of Air Pollutants] which results in increased expression of MYH10 mRNA (PMID 38245732)
- [the compound results in increased abundance of Air Pollutants] which results in increased expression of MYO5B mRNA (PMID 38245732)
- [[Coal results in increased abundance of the compound] which results in increased abundance of Air Pollutants] which results in decreased expression of MYO9A mRNA (PMID 26468118)
- [the compound results in increased abundance of Air Pollutants] which results in increased expression of MYO9B mRNA (PMID 38245732)
- [the compound results in increased abundance of Air Pollutants] which results in decreased expression of MZT1 mRNA (PMID 38245732)
- [the compound results in increased abundance of Air Pollutants] which results in decreased expression of NAB1 mRNA (PMID 38245732)
- [the compound results in increased abundance of Air Pollutants] which results in decreased expression of NABP2 mRNA (PMID 38245732)
- [the compound results in increased abundance of Air Pollutants] which results in decreased expression of NADK2 mRNA (PMID 38245732)
- [the compound results in increased abundance of Air Pollutants] which results in decreased expression of NAPG mRNA (PMID 38245732)
- [the compound results in increased abundance of Air Pollutants] which results in increased expression of NAPRT mRNA (PMID 38245732)
- [the compound results in increased abundance of Air Pollutants] which results in increased expression of NAT14 mRNA (PMID 38245732)
- NAT2 gene polymorphism affects the susceptibility to the compound (PMID 19692670)
- [[Coal results in increased abundance of the compound] which results in increased abundance of Air Pollutants] which results in increased expression of NAV1 mRNA (PMID 26468118)
- [the compound results in increased abundance of Air Pollutants] which results in increased expression of NBPF11 mRNA (PMID 38245732)
- [the compound results in increased abundance of Air Pollutants] which results in decreased expression of NBPF14 mRNA (PMID 38245732)
- [the compound results in increased abundance of Air Pollutants] which results in decreased expression of NBPF9 mRNA (PMID 38245732)
- [the compound results in increased abundance of Air Pollutants] which results in decreased expression of NCCRP1 mRNA (PMID 38245732)
- [the compound results in increased abundance of Air Pollutants] which results in decreased expression of NCK1 mRNA (PMID 38245732)
- [the compound results in increased abundance of Air Pollutants] which results in decreased expression of ND1 mRNA (PMID 38245732)
- [the compound results in increased abundance of Air Pollutants] which results in decreased expression of ND2 mRNA (PMID 38245732)
- [the compound results in increased abundance of Air Pollutants] which results in decreased expression of ND3 mRNA (PMID 38245732)
- [the compound results in increased abundance of Air Pollutants] which results in decreased expression of ND4 mRNA (PMID 38245732)
- [the compound results in increased abundance of Air Pollutants] which results in decreased expression of ND4L mRNA (PMID 38245732)
- [the compound results in increased abundance of Air Pollutants] which results in decreased expression of ND5 mRNA (PMID 38245732)
- [the compound results in increased abundance of Air Pollutants] which results in increased expression of NDUFAF3 mRNA (PMID 38245732)
- [the compound results in increased abundance of Air Pollutants] which results in decreased expression of NDUFAF8 mRNA (PMID 38245732)
- [the compound results in increased abundance of Air Pollutants] which results in decreased expression of NDUFS4 mRNA (PMID 38245732)
- Decitabine inhibits the reaction [the compound results in decreased expression of NEFH mRNA] (PMID 21095227)
- [the compound results in increased abundance of Air Pollutants] which results in increased expression of NEK10 mRNA (PMID 38245732)
- [the compound results in increased abundance of Air Pollutants] which results in increased expression of NEK2-DT mRNA (PMID 38245732)
- [the compound results in increased abundance of Air Pollutants] which results in increased expression of NEK5 mRNA (PMID 38245732)
- [the compound results in increased abundance of Air Pollutants] which results in increased expression of NELFCD mRNA (PMID 38245732)
- Selegiline inhibits the reaction [the compound analog affects the localization of NFE2L2 protein] (PMID 28108387)
- SIRT4 protein inhibits the reaction [the compound analog results in increased degradation of NFKBIA protein] (PMID 24603126)
- [the compound results in increased abundance of Air Pollutants] which results in decreased expression of NFKBIA mRNA (PMID 38245732)
- [the compound results in increased abundance of Air Pollutants] which results in decreased expression of NFKBIZ mRNA (PMID 38245732)
- [[Coal results in increased abundance of the compound] which results in increased abundance of Air Pollutants] which results in decreased expression of NHLRC2 mRNA (PMID 26468118)
- [the compound results in increased abundance of Air Pollutants] which results in increased expression of NHLRC4 mRNA (PMID 38245732)
- [the compound results in increased abundance of Air Pollutants] which results in increased expression of NIN mRNA (PMID 38245732)
- [the compound results in increased abundance of Air Pollutants] which results in decreased expression of NIPAL3 mRNA (PMID 38245732)
- [[Coal results in increased abundance of the compound] which results in increased abundance of Air Pollutants] which results in decreased expression of NIPSNAP3A mRNA (PMID 26468118)
- [the compound results in increased abundance of Air Pollutants] which results in increased expression of NLRP1 mRNA (PMID 38245732)
- [[Coal results in increased abundance of the compound] which results in increased abundance of Air Pollutants] which results in decreased expression of NMD3 mRNA (PMID 26468118)
- [the compound results in increased abundance of Air Pollutants] which results in increased expression of NME1-NME2 mRNA (PMID 38245732)
- [the compound results in increased abundance of Air Pollutants] which results in increased expression of NME5 mRNA (PMID 38245732)
- [the compound results in increased abundance of Air Pollutants] which results in increased expression of NME9 mRNA (PMID 38245732)
- Decitabine inhibits the reaction [the compound results in decreased expression of NMNAT3 mRNA] (PMID 21095227)
- [the compound results in increased abundance of Air Pollutants] which results in decreased expression of NNT mRNA (PMID 38245732)
- [the compound results in increased abundance of Air Pollutants] which results in increased expression of NOC2L mRNA (PMID 38245732)
- [[Coal results in increased abundance of the compound] which results in increased abundance of Air Pollutants] which results in decreased expression of NOL9 mRNA (PMID 26468118)
- [[Coal results in increased abundance of the compound] which results in increased abundance of Air Pollutants] which results in increased expression of NPAS3 mRNA (PMID 26468118)
- [the compound results in increased abundance of Air Pollutants] which results in increased expression of NPHP1 mRNA (PMID 38245732)
- [the compound results in increased abundance of Air Pollutants] which results in increased expression of NPIPB12 mRNA (PMID 38245732)
- [the compound results in increased abundance of Air Pollutants] which results in increased expression of NPL mRNA (PMID 38245732)
- [the compound results in increased abundance of Air Pollutants] which results in increased expression of NPRL2 mRNA (PMID 38245732)
- Selegiline inhibits the reaction [the compound analog results in increased expression of NQO1 protein] (PMID 28108387)
- [the compound results in increased abundance of Air Pollutants] which results in increased expression of NQO1 mRNA (PMID 38245732)
- Staurosporine inhibits the reaction [the compound analog results in increased expression of NQO1 protein] (PMID 28108387)
- [the compound results in increased abundance of Air Pollutants] which results in increased expression of NR6A1 mRNA (PMID 38245732)
- [the compound results in increased abundance of Air Pollutants] which results in increased expression of NRAV mRNA (PMID 38245732)
- [the compound results in increased abundance of Particulate Matter] which results in decreased expression of NRG1 mRNA (PMID 31944254)
- Decitabine inhibits the reaction [the compound results in decreased expression of NRP1 mRNA] (PMID 21095227)
- [the compound results in increased abundance of Air Pollutants] which results in increased expression of NSG1 mRNA (PMID 38245732)
- [the compound results in increased abundance of Air Pollutants] which results in increased expression of NT5DC2 mRNA (PMID 38245732)
- [[Coal results in increased abundance of the compound] which results in increased abundance of Air Pollutants] which results in increased expression of NTF4 mRNA (PMID 26468118)
- [the compound results in increased abundance of Air Pollutants] which results in increased expression of NUCB2 mRNA (PMID 38245732)
- [the compound results in increased abundance of Air Pollutants] which results in increased expression of NUDC mRNA (PMID 38245732)
- [[Coal results in increased abundance of the compound] which results in increased abundance of Air Pollutants] which results in increased expression of NUDT17 mRNA (PMID 26468118)
- [the compound results in increased abundance of Air Pollutants] which results in increased expression of NWD1 mRNA (PMID 38245732)
- [the compound results in increased abundance of Air Pollutants] which results in decreased expression of NXPE3 mRNA (PMID 38245732)
- [the compound results in increased abundance of Air Pollutants] which results in decreased expression of OARD1 mRNA (PMID 38245732)
- [[Coal results in increased abundance of the compound] which results in increased abundance of Air Pollutants] which results in decreased expression of OAS2 mRNA (PMID 26468118)
- [the compound results in increased abundance of Air Pollutants] which results in increased expression of OAT mRNA (PMID 38245732)
- [the compound results in increased abundance of Air Pollutants] which results in increased expression of OCEL1 mRNA (PMID 38245732)
- [the compound results in increased abundance of Air Pollutants] which results in increased expression of ODAD1 mRNA (PMID 38245732)
- [the compound results in increased abundance of Air Pollutants] which results in increased expression of ODAD2 mRNA (PMID 38245732)
- [the compound results in increased abundance of Air Pollutants] which results in increased expression of ODAD3 mRNA (PMID 38245732)
- [the compound results in increased abundance of Air Pollutants] which results in increased expression of ODAD4 mRNA (PMID 38245732)
- [[Coal results in increased abundance of the compound] which results in increased abundance of Air Pollutants] which results in decreased expression of OGFOD1 mRNA (PMID 26468118)
- [the compound results in increased abundance of Air Pollutants] which results in decreased expression of OIP5-AS1 mRNA (PMID 38245732)
- [the compound results in increased abundance of Air Pollutants] which results in decreased expression of OLA1 mRNA (PMID 38245732)
- Decitabine inhibits the reaction [the compound results in decreased expression of OLR1 mRNA] (PMID 21095227)
- [the compound results in increased abundance of Air Pollutants] which results in increased expression of OPLAH mRNA (PMID 38245732)
- [[Coal results in increased abundance of the compound] which results in increased abundance of Air Pollutants] which results in increased expression of OR8J3 mRNA (PMID 26468118)
- [the compound results in increased abundance of Air Pollutants] which results in increased expression of ORAI2 mRNA (PMID 38245732)
- [[Coal results in increased abundance of the compound] which results in increased abundance of Air Pollutants] which results in decreased expression of ORMDL1 mRNA (PMID 26468118)
- [the compound results in increased abundance of Air Pollutants] which results in increased expression of OSCP1 mRNA (PMID 38245732)
- [the compound results in increased abundance of Air Pollutants] which results in decreased expression of OSGEPL1 mRNA (PMID 38245732)
- [the compound results in increased abundance of Air Pollutants] which results in decreased expression of OST4 mRNA (PMID 38245732)
- [the compound results in increased abundance of Air Pollutants] which results in increased expression of OTUB1 mRNA (PMID 38245732)
- [[Coal results in increased abundance of the compound] which results in increased abundance of Air Pollutants] which results in decreased expression of OTUD4 mRNA (PMID 26468118)
- [the compound results in increased abundance of Air Pollutants] which results in increased expression of OVOL2 mRNA (PMID 38245732)
- [the compound results in increased abundance of Air Pollutants] which results in decreased expression of OXR1 mRNA (PMID 38245732)
- Decitabine inhibits the reaction [the compound results in decreased expression of OXTR mRNA] (PMID 21095227)
- [the compound results in increased abundance of Air Pollutants] which results in increased expression of P4HTM mRNA (PMID 38245732)
- [the compound results in increased abundance of Air Pollutants] which results in increased expression of PACRG mRNA (PMID 38245732)
- [the compound results in increased abundance of Air Pollutants] which results in increased expression of PAF1 mRNA (PMID 38245732)
- [[Coal results in increased abundance of the compound] which results in increased abundance of Air Pollutants] which results in decreased expression of PALB2 mRNA (PMID 26468118)
- [the compound results in increased abundance of Air Pollutants] which results in decreased expression of PAM16 mRNA (PMID 38245732)
- [[Coal results in increased abundance of the compound] which results in increased abundance of Air Pollutants] which results in increased expression of PAOX mRNA (PMID 26468118)
- [the compound results in increased abundance of Air Pollutants] which results in decreased expression of PAPLN mRNA (PMID 38245732)
- [the compound results in increased abundance of Air Pollutants] which results in increased expression of PAPOLA-DT mRNA (PMID 38245732)
- [the compound results in increased abundance of Air Pollutants] which results in increased expression of PARD3B mRNA (PMID 38245732)

Compound: Smoke (MeSH D012906)
